Reaction: 5-phospho-alpha-D-ribose-1-preQ0 (MNXM10342) + 2 H(+) (MNXM1) + NADPH (MNXM738702) = [(1R,2R,3S,4S)-4-{5-cyano-4-oxo-3H-pyrrolo[2,3-d]pyrimidin-7-yl}-2,3-dihydroxycyclopentyl]methyl phosphate (MNXM10482) + NADP(+) (MNXM5) + NH4(+) (MNXM729302)
Mass and charge balanced.
Compounds:
- 5-phospho-alpha-D-ribose-1-preQ0 (MNXM10342; metacycM:CPD-13095), C12H12N5O8P, charge -2, SMILES N#CC1=CN([C@H]2O[C@H](COP(=O)([O-])[O-])[C@@H](O)[C@H]2O)C2=C1C(=O)NC(N)=N2
- H(+) (MNXM1; mnx:PROTON), H, charge 1, SMILES [H+]
- NADPH (MNXM738702; chebi:57783), C21H26N7O17P3, charge -4, SMILES NC(=O)C1=CN([C@@H]2O[C@H](COP(=O)([O-])OP(=O)([O-])OC[C@H]3O[C@@H](N4C=NC5=C4N=CN=C5N)[C@H](OP(=O)([O-])[O-])[C@@H]3O)[C@@H](O)[C@H]2O)C=CC1
- [(1R,2R,3S,4S)-4-{5-cyano-4-oxo-3H-pyrrolo[2,3-d]pyrimidin-7-yl}-2,3-dihydroxycyclopentyl]methyl phosphate (MNXM10482; metacycM:CPD-13097), C12H11N4O8P, charge -2, SMILES N#CC1=CN([C@H]2O[C@H](COP(=O)([O-])[O-])[C@@H](O)[C@H]2O)C2=C1C(=O)NC=N2
- NADP(+) (MNXM5; chebi:58349), C21H25N7O17P3, charge -3, SMILES NC(=O)C1=CC=C[N+]([C@@H]2O[C@H](COP(=O)([O-])OP(=O)([O-])OC[C@H]3O[C@@H](N4C=NC5=C4N=CN=C5N)[C@H](OP(=O)([O-])[O-])[C@@H]3O)[C@@H](O)[C@H]2O)=C1
- NH4(+) (MNXM729302; chebi:28938), H4N, charge 1, SMILES [H][N+]([H])([H])[H]

The same reaction in each source database:
- MetaCyc: [(1R,2R,3S,4S)-4-{5-cyano-4-oxo-3H-pyrrolo[2,3-d]pyrimidin-7-yl}-2,3-dihydroxycyclopentyl]methyl phosphate + ammonium + NADP+ <= 5-phospho-alpha-D-ribose-1-preQ0 + NADPH + 2 H+
- ModelSEED: NADP + NH3 + [(1R,2R,3S,4S)-4-{5-cyano-4-oxo-3H-pyrrolo[2,3-d]pyrimidin-7-yl}-2,3-dihydroxycyclopentyl]methyl phosphate = NADPH + 2 H+ + 5-phospho-alpha-D-ribose-1-preQ0
- ModelSEED: NADP + NH4+ + [(1R,2R,3S,4S)-4-{5-cyano-4-oxo-3H-pyrrolo[2,3-d]pyrimidin-7-yl}-2,3-dihydroxycyclopentyl]methyl phosphate = NADPH + 2 H+ + 5-phospho-alpha-D-ribose-1-preQ0

Names: 5-phospho-alpha-D-ribose-1-preQ0 reductase; RXN-12151.c
EC numbers: 1.7.1; 1.7.1.-
Source identifiers: MetaCyc RXN-12151, ModelSEED rxn22469, ModelSEED rxn44414
MetaNetX MNXR117376
